Organism: Homo sapiens
Source: HPA subcellular, main location

Members (2):
AKAP11, ZNF397

Category: Cytosol;Nucleoli;Plasma membrane